TCR and CCR7-triggered signals
CCL21 mediates CD4+ T-cell costimulation via a DOCK2/Rac-dependent pathway. Kathrin Gollmer, et al. Blood. 2009 Jul 16;114(3):580-588. PMC2713469, F7

Proposed model for integration of TCR and CCR7-triggered signals. During an early promigratory phase of an ongoing antigenic response, CD4+ T cells undergo sequential encounters with pMHC-presenting DCs (left panel). During this period, T cells are exposed to TCR- and CCR7 (in addition to other GPCR)-derived signals, both of which activate PI3K, DOCK2-Rac, and Ras. Active Rac- and Ras-GTP contribute to enhanced MEK-ERK activation leading to up-regulation of early activation markers, such as CD69, and rapid production of IL-2 (right panel).
